Reaction: CO2 + Cis-tetradec-7-enoyl-[acyl-carrier protein] (n-C14:1) + 3 NADP(+) + acyl carrier protein + 3 H2O = Dodecanoyl-[acyl-carrier protein] + carboxyacetyl-[acyl-carrier protein] + O2 + 3 NADPH
Not balanced or not checked.

The same reaction in each source database:
- BiGG: Acyl carrier protein + CO2 CO2 + 3 H2O H2O + 3 Nicotinamide adenine dinucleotide phosphate + Cis-tetradec-7-enoyl-[acyl-carrier protein] (n-C14:1) = Dodecanoyl-ACP (n-C12:0ACP) + 4 H+ + Malonyl-[acyl-carrier protein] + 3 Nicotinamide adenine dinucleotide phosphate - reduced + O2 O2

Names: Fatty acyl ACP synthase n C141ACP mitochondrial

Source identifiers: BiGG FAS141ACPm
MetaNetX MNXR99395
